EC 6.3.2.10: UDP-N-acetylmuramoyl-tripeptide--D-alanyl-D-alanine ligase

Reaction catalysed:
- UDP-N-acetyl-alpha-D-muramoyl-L-alanyl-gamma-D-glutamyl-L-lysine + D-alanyl-D-alanine + ATP = UDP-N-acetyl-alpha-D-muramoyl-L-alanyl-gamma-D-glutamyl-L-lysyl-D-alanyl-D-alanine + ADP + phosphate + H(+)
Other names: MurF synthetase; UDPacetylmuramoylpentapeptide synthetase; UDP-MurNAc-L-Ala-D-Glu-L-Lys:D-Ala-D-Ala ligase; UDP-MurNAc-pentapeptide synthetase; UDP-N-acetylmuramoylalanine-D-glutamyl-lysine--D-alanyl-D-alanine ligase; UDP-N-acetylmuramoylalanyl-D-glutamyl-2,6-diaminopimelate--D-alanyl-D-alanine ligase; UDP-N-acetylmuramoylalanyl-D-glutamyl-lysine-D-alanyl-D-alanine ligase; UDP-N-acetylmuramoyl-L-alanyl-D-glutamyl-L-lysyl-D-alanyl-D-alanine synthetase; UDP-N-acetylmuramoyl-L-alanyl-D-glutamyl-meso-2,6-diaminopimeloyl-D-alanyl-D-alanine synthetase; uridine diphosphoacetylmuramoylpentapeptide synthetase
Comments:
- Involved with EC 6.3.2.4, EC 6.3.2.7 or EC 6.3.2.13, EC 6.3.2.8 and EC 6.3.2.9 in the synthesis of a cell-wall peptide.
- Also catalyzes the reaction when the C-terminal residue of the tripeptide is meso-2,6-diaminoheptanedioate (acylated at its L-center), linking the D-Ala--D-Ala to the carboxy group of the L-center.
- Formerly EC 6.3.2.15.
Class: Ligases (EC 6.-.-.-) > Forming carbon-nitrogen bonds (EC 6.3.-.-) > Acid--amino-acid ligases (peptide synthases) (EC 6.3.2.-)
Rhea reactions: UDP-N-acetyl-alpha-D-muramoyl-L-alanyl-gamma-D-glutamyl-L-lysine + D-alanyl-D-alanine + ATP = UDP-N-acetyl-alpha-D-muramoyl-L-alanyl-gamma-D-glutamyl-L-lysyl-D-alanyl-D-alanine + ADP + phosphate + H(+) (RHEA:16085); D-alanyl-D-alanine + UDP-N-acetyl-alpha-D-muramoyl-L-alanyl-gamma-D-glutamyl-meso-2,6-diaminopimelate + ATP = UDP-N-acetyl-alpha-D-muramoyl-L-alanyl-gamma-D-glutamyl-meso-2,6-diaminopimeloyl-D-alanyl-D-alanine + ADP + phosphate + H(+) (RHEA:28374)
Pathways recorded on its proteins:
- Cell wall biogenesis; peptidoglycan biosynthesis (18)

Swiss-Prot proteins (18 in 18 organisms):
- Bacillus subtilis (strain 168): murF (P96613)
- Borreliella burgdorferi (strain ATCC 35210 / DSM 4680 / CIP 102532 / B31) (Borrelia burgdorferi): murF (Q44777)
- Buchnera aphidicola subsp. Acyrthosiphon pisum (strain APS) (Acyrthosiphon pisum symbiotic bacterium): murF (P57315)
- Buchnera aphidicola subsp. Baizongia pistaciae (strain Bp): murF (Q89AQ1)
- Escherichia coli (strain K12): murF (P11880)
- Haemophilus influenzae (strain ATCC 51907 / DSM 11121 / KW20 / Rd): murF (P45061)
- Mycobacterium bovis (strain ATCC BAA-935 / AF2122/97): murF (P0A5L5)
- Mycobacterium leprae (strain TN): murF (O69556)
- Mycobacterium tuberculosis (strain ATCC 25618 / H37Rv): murF (P9WJL1)
- Mycobacterium tuberculosis (strain CDC 1551 / Oshkosh): murF (P9WJL0)
- Rickettsia conorii (strain ATCC VR-613 / Malish 7): murF (Q92H60)
- Rickettsia montanensis: murF (Q9AKP1)
- Rickettsia prowazekii (strain Madrid E): murF (O05953)
- Staphylococcus aureus (strain COL): murF (A0A0H2WWP1)
- Staphylococcus aureus (strain NCTC 8325 / PS 47): murF (Q2FWH4)
- Streptomyces toyocaensis: murF (O33804)
- Synechocystis sp. (strain ATCC 27184 / PCC 6803 / Kazusa): murF (P45450)
- Treponema pallidum (strain DSM 117211 / Nichols): murF (O83401)
